Variant: POMT1 deficiency
KEGG variant 10585v1, Homo sapiens
Type: 
Gene: POMT1  protein O-mannosyltransferase 1

## Variations
- mutations; OmimVar: 607423

## Networks
- O-Glycan biosynthesis (nt06013)

## Diseases
- Muscular dystrophy-dystroglycanopathy (H02307)

## References
- Beltran-Valero de Bernabe D et al. Mutations in the O-mannosyltransferase gene POMT1 give rise to the severe neuronal migration disorder Walker-Warburg syndrome. Am J Hum Genet 71:1033-43 (2002) doi:10.1086/342975
